Type: protein
Organism: Homo sapiens

Targets:
1. [this protein] is a component of KPC (complex). PMID 15531880
2. [this protein] destabilizes CBX1 by polyubiquitination. PMID 23077635
3. [this protein] destabilizes CBX5 by polyubiquitination. PMID 23077635
4. [this protein] destabilizes NFKB1 by polyubiquitination. PMID 25860612

Regulator: RNF123
Identifier: Q5XPI4
Protein name: E3 ubiquitin-protein ligase RNF123